Choline (part 13 of 28)
Mus musculus, Comparative Toxicogenomics Database, MeSH D002794

- [Choline deficiency co-treated with Methionine deficiency] results in increased expression of ITGAM mRNA (PMID 25178843)
- Choline inhibits the reaction [[Choline deficiency co-treated with Methionine deficiency] results in increased expression of ITGAM mRNA] (PMID 25178843)
- [Methionine deficiency co-treated with Choline deficiency co-treated with Dietary Fats] results in increased expression of ITGAM mRNA (PMID 31678261)
- [Methionine deficiency co-treated with Choline deficiency co-treated with Folic Acid deficiency] results in increased expression of ITGAM mRNA (PMID 20938992)
- Methionine inhibits the reaction [[Choline deficiency co-treated with Methionine deficiency] results in increased expression of ITGAM mRNA] (PMID 25178843)
- Smoke affects the reaction [[Methionine deficiency co-treated with Choline deficiency co-treated with Dietary Fats] results in increased expression of ITGAM mRNA] (PMID 31678261)
- [Methionine deficiency co-treated with Choline deficiency co-treated with Folic Acid deficiency] results in decreased methylation of and results in increased expression of ITGAV (PMID 20938992)
- [Methionine deficiency co-treated with Choline deficiency co-treated with Folic Acid deficiency] results in decreased methylation of ITGAV gene (PMID 20938992)
- [Methionine deficiency co-treated with Choline deficiency co-treated with Folic Acid deficiency] results in increased expression of ITGAX mRNA (PMID 20938992)
- [Methionine deficiency co-treated with Choline deficiency co-treated with Folic Acid deficiency] results in increased expression of ITGB2 mRNA (PMID 20938992)
- [Methionine deficiency co-treated with Choline deficiency co-treated with Folic Acid deficiency] results in increased expression of ITGB3BP mRNA (PMID 20938992)
- [Methionine co-treated with Choline co-treated with Folic Acid co-treated with Betaine co-treated with Vitamin B 12 co-treated with Zinc] results in decreased expression of ITGB4 mRNA (PMID 33549593)
- [Methionine deficiency co-treated with Choline deficiency co-treated with Folic Acid deficiency] results in decreased methylation of and results in increased expression of ITGB4 (PMID 20938992)
- [Methionine deficiency co-treated with Choline deficiency co-treated with Folic Acid deficiency] results in decreased methylation of ITGB4 gene (PMID 20938992)
- [Methionine deficiency co-treated with Choline deficiency co-treated with Folic Acid deficiency] results in increased expression of ITGB4 mRNA (PMID 20938992)
- [Methionine deficiency co-treated with Choline deficiency co-treated with Folic Acid deficiency] results in increased expression of ITGB6 mRNA (PMID 20938992)
- [Methionine deficiency co-treated with Choline deficiency co-treated with Folic Acid deficiency] results in increased expression of ITGB8 mRNA (PMID 20938992)
- [Methionine deficiency co-treated with Choline deficiency co-treated with Folic Acid deficiency] results in increased methylation of ITGB8 gene (PMID 20938992)
- [Methionine deficiency co-treated with Choline deficiency co-treated with Folic Acid deficiency] results in increased expression of ITGBL1 mRNA (PMID 20938992)
- [Methionine deficiency co-treated with Choline deficiency co-treated with Folic Acid deficiency] results in increased expression of ITIH5 mRNA (PMID 20938992)
- [Methionine deficiency co-treated with Choline deficiency co-treated with Folic Acid deficiency] results in increased methylation of ITPKA gene (PMID 20938992)
- [Methionine deficiency co-treated with Choline deficiency co-treated with Folic Acid deficiency] results in decreased methylation of ITPKB gene (PMID 20938992)
- [Methionine deficiency co-treated with Choline deficiency co-treated with Folic Acid deficiency] results in decreased methylation of ITPKC gene (PMID 20938992)
- [Methionine deficiency co-treated with Choline deficiency co-treated with Folic Acid deficiency] results in increased expression of ITPR3 mRNA (PMID 20938992)
- [Methionine deficiency co-treated with Choline deficiency co-treated with Folic Acid deficiency] results in increased expression of IVNS1ABP mRNA (PMID 20938992)
- [Methionine deficiency co-treated with Choline deficiency co-treated with Folic Acid deficiency] results in decreased methylation of IWS1 gene (PMID 20938992)
- [Methionine deficiency co-treated with Choline deficiency co-treated with Folic Acid deficiency] results in increased methylation of JAKMIP1 gene (PMID 20938992)
- [Methionine deficiency co-treated with Choline deficiency co-treated with Folic Acid deficiency] results in decreased methylation of JARID2 gene (PMID 20938992)
- [Methionine deficiency co-treated with Choline deficiency co-treated with Folic Acid deficiency] results in decreased methylation of JPH1 gene (PMID 20938992)
- [Methionine deficiency co-treated with Choline deficiency co-treated with Folic Acid deficiency] results in increased expression of JPT1 mRNA (PMID 20938992)
- [Methionine deficiency co-treated with Choline deficiency co-treated with Folic Acid deficiency] results in increased expression of JRK mRNA (PMID 20938992)
- [Methionine deficiency co-treated with Choline deficiency co-treated with Folic Acid deficiency] results in increased expression of JUN mRNA (PMID 20938992)
- [Methionine deficiency co-treated with Choline deficiency co-treated with Folic Acid deficiency] results in increased methylation of JUND gene (PMID 20938992)
- [Methionine deficiency co-treated with Choline deficiency co-treated with Folic Acid deficiency] results in decreased methylation of KANK4 gene (PMID 20938992)
- [Methionine deficiency co-treated with Choline deficiency co-treated with Folic Acid deficiency] results in decreased methylation of KAT6B gene (PMID 20938992)
- [Methionine deficiency co-treated with Choline deficiency co-treated with Folic Acid deficiency] results in increased expression of KATNB1 mRNA (PMID 20938992)
- [Methionine deficiency co-treated with Choline deficiency co-treated with Folic Acid deficiency] results in increased methylation of KAZALD1 gene (PMID 20938992)
- [Methionine deficiency co-treated with Choline deficiency co-treated with Folic Acid deficiency] results in decreased methylation of KBTBD12 gene (PMID 20938992)
- [Methionine deficiency co-treated with Choline deficiency co-treated with Folic Acid deficiency] results in increased expression of KBTBD3 mRNA (PMID 20938992)
- [Methionine deficiency co-treated with Choline deficiency co-treated with Folic Acid deficiency] results in increased methylation of KCNA2 gene (PMID 20938992)
- [Methionine deficiency co-treated with Choline deficiency co-treated with Folic Acid deficiency] results in increased methylation of KCNA3 gene (PMID 20938992)
- [Methionine deficiency co-treated with Choline deficiency co-treated with Folic Acid deficiency] results in increased expression of KCNAB1 mRNA (PMID 20938992)
- [Methionine deficiency co-treated with Choline deficiency co-treated with Folic Acid deficiency] results in increased expression of KCNAB2 mRNA (PMID 20938992)
- [Methionine deficiency co-treated with Choline deficiency co-treated with Folic Acid deficiency] results in increased methylation of KCNC1 gene (PMID 20938992)
- [Methionine deficiency co-treated with Choline deficiency co-treated with Folic Acid deficiency] results in increased expression of KCNE3 mRNA (PMID 20938992)
- [Methionine deficiency co-treated with Choline deficiency co-treated with Folic Acid deficiency] results in increased methylation of KCNF1 gene (PMID 20938992)
- [Methionine deficiency co-treated with Choline deficiency co-treated with Folic Acid deficiency] results in increased methylation of KCNG1 gene (PMID 20938992)
- [Methionine deficiency co-treated with Choline deficiency co-treated with Folic Acid deficiency] results in decreased methylation of KCNG3 gene (PMID 20938992)
- [Methionine deficiency co-treated with Choline deficiency co-treated with Folic Acid deficiency] results in increased expression of KCNIP3 mRNA (PMID 20938992)
- [Methionine deficiency co-treated with Choline deficiency co-treated with Folic Acid deficiency] results in decreased expression of KCNJ15 mRNA (PMID 20938992)
- [Methionine deficiency co-treated with Choline deficiency co-treated with Folic Acid deficiency] results in increased expression of KCNK1 mRNA (PMID 20938992)
- [Methionine deficiency co-treated with Choline deficiency co-treated with Folic Acid deficiency] results in decreased methylation of KCNK10 gene (PMID 20938992)
- [Methionine deficiency co-treated with Choline deficiency co-treated with Folic Acid deficiency] results in decreased expression of KCNK12 mRNA (PMID 20938992)
- [Methionine deficiency co-treated with Choline deficiency co-treated with Folic Acid deficiency] results in decreased methylation of KCNK12 gene (PMID 20938992)
- [Methionine deficiency co-treated with Choline deficiency co-treated with Folic Acid deficiency] results in decreased methylation of and results in increased expression of KCNK13 (PMID 20938992)
- [Methionine deficiency co-treated with Choline deficiency co-treated with Folic Acid deficiency] results in decreased methylation of KCNK13 gene (PMID 20938992)
- [Methionine deficiency co-treated with Choline deficiency co-treated with Folic Acid deficiency] results in increased expression of KCNK13 mRNA (PMID 20938992)
- [Methionine deficiency co-treated with Choline deficiency co-treated with Folic Acid deficiency] results in decreased methylation of KCNK9 gene (PMID 20938992)
- [Methionine deficiency co-treated with Choline deficiency co-treated with Folic Acid deficiency] results in increased expression of KCNN4 mRNA (PMID 20938992)
- [Methionine deficiency co-treated with Choline deficiency co-treated with Folic Acid deficiency] results in increased methylation of KCNQ2 gene (PMID 20938992)
- [Methionine deficiency co-treated with Choline deficiency co-treated with Folic Acid deficiency] results in increased methylation of KCNQ3 gene (PMID 20938992)
- [Methionine deficiency co-treated with Choline deficiency co-treated with Folic Acid deficiency] results in increased methylation of KCNQ4 gene (PMID 20938992)
- [Methionine deficiency co-treated with Choline deficiency co-treated with Folic Acid deficiency] results in increased methylation of KCNS3 gene (PMID 20938992)
- [Methionine deficiency co-treated with Choline deficiency co-treated with Folic Acid deficiency] results in increased methylation of KCNV1 gene (PMID 20938992)
- [Methionine deficiency co-treated with Choline deficiency co-treated with Folic Acid deficiency] results in decreased methylation of KCNV2 gene (PMID 20938992)
- [Methionine deficiency co-treated with Choline deficiency co-treated with Folic Acid deficiency] results in increased methylation of KCTD1 gene (PMID 20938992)
- [Methionine deficiency co-treated with Choline deficiency co-treated with Folic Acid deficiency] results in decreased methylation of KCTD11 gene (PMID 20938992)
- [Methionine deficiency co-treated with Choline deficiency co-treated with Folic Acid deficiency] results in increased methylation of KCTD13 gene (PMID 20938992)
- [Methionine deficiency co-treated with Choline deficiency co-treated with Folic Acid deficiency] results in decreased methylation of KCTD15 gene (PMID 20938992)
- [Methionine deficiency co-treated with Choline deficiency co-treated with Folic Acid deficiency] results in increased expression of KCTD17 mRNA (PMID 20938992)
- [Methionine deficiency co-treated with Choline deficiency co-treated with Folic Acid deficiency] results in decreased methylation of KCTD20 gene (PMID 20938992)
- [Methionine deficiency co-treated with Choline deficiency co-treated with Folic Acid deficiency] results in increased expression of KDELR3 mRNA (PMID 20938992)
- [Methionine deficiency co-treated with Choline deficiency co-treated with Folic Acid deficiency] results in increased methylation of KDM1A gene (PMID 20938992)
- [Methionine deficiency co-treated with Choline deficiency co-treated with Folic Acid deficiency] results in decreased methylation of KDM2B gene (PMID 20938992)
- [Methionine deficiency co-treated with Choline deficiency co-treated with Folic Acid deficiency] results in decreased methylation of KDM5C gene (PMID 20938992)
- [Methionine deficiency co-treated with Choline deficiency co-treated with Folic Acid deficiency] results in increased methylation of KDM6B gene (PMID 20938992)
- [Methionine deficiency co-treated with Choline deficiency co-treated with Folic Acid deficiency] results in increased methylation of KDM8 gene (PMID 20938992)
- [Methionine deficiency co-treated with Choline deficiency co-treated with Folic Acid deficiency] results in decreased expression of KDR mRNA (PMID 20938992)
- [Methionine deficiency co-treated with Choline deficiency co-treated with Folic Acid deficiency] results in decreased methylation of KDR gene (PMID 20938992)
- KEAP1 affects the susceptibility to [Choline deficiency co-treated with Methionine deficiency] (PMID 20350562)
- NFE2L2 affects the reaction [[Choline deficiency co-treated with Methionine deficiency] results in increased expression of KEAP1 mRNA] (PMID 20350562)
- [Methionine deficiency co-treated with Choline deficiency co-treated with Folic Acid deficiency] results in increased expression of KIF12 mRNA (PMID 20938992)
- [Methionine deficiency co-treated with Choline deficiency co-treated with Folic Acid deficiency] results in increased expression of KIF18A mRNA (PMID 20938992)
- [Methionine deficiency co-treated with Choline deficiency co-treated with Folic Acid deficiency] results in increased expression of KIF1A mRNA (PMID 20938992)
- [Methionine deficiency co-treated with Choline deficiency co-treated with Folic Acid deficiency] results in increased methylation of KIF1A gene (PMID 20938992)
- [Methionine deficiency co-treated with Choline deficiency co-treated with Folic Acid deficiency] results in decreased expression of KIF1C mRNA (PMID 20938992)
- [Methionine deficiency co-treated with Choline deficiency co-treated with Folic Acid deficiency] results in increased expression of KIF20A mRNA (PMID 20938992)
- [Methionine deficiency co-treated with Choline deficiency co-treated with Folic Acid deficiency] results in decreased methylation of and results in increased expression of KIF22 (PMID 20938992)
- [Methionine deficiency co-treated with Choline deficiency co-treated with Folic Acid deficiency] results in decreased methylation of KIF22 gene (PMID 20938992)
- [Methionine deficiency co-treated with Choline deficiency co-treated with Folic Acid deficiency] results in increased expression of KIF22 mRNA (PMID 20938992)
- [Methionine deficiency co-treated with Choline deficiency co-treated with Folic Acid deficiency] results in increased methylation of KIF26A gene (PMID 20938992)
- [Methionine deficiency co-treated with Choline deficiency co-treated with Folic Acid deficiency] results in increased expression of KIF4 mRNA (PMID 20938992)
- [Methionine deficiency co-treated with Choline deficiency co-treated with Folic Acid deficiency] results in increased expression of KIF5A mRNA (PMID 20938992)
- [Methionine deficiency co-treated with Choline deficiency co-treated with Folic Acid deficiency] results in increased expression of KIF5C mRNA (PMID 20938992)
- [Methionine deficiency co-treated with Choline deficiency co-treated with Folic Acid deficiency] results in increased expression of KIF9 mRNA (PMID 20938992)
- [Methionine deficiency co-treated with Choline deficiency co-treated with Folic Acid deficiency] results in increased expression of KIFC1 mRNA (PMID 20938992)
- [Methionine deficiency co-treated with Choline deficiency co-treated with Folic Acid deficiency] results in increased methylation of KITL gene (PMID 20938992)
- [Methionine deficiency co-treated with Choline deficiency co-treated with Folic Acid deficiency] results in decreased expression of KLB mRNA (PMID 20938992)
- [Methionine deficiency co-treated with Choline deficiency co-treated with Folic Acid deficiency] results in increased methylation of KLC1 gene (PMID 20938992)
- [Methionine deficiency co-treated with Choline deficiency co-treated with Folic Acid deficiency] results in increased expression of KLC3 mRNA (PMID 20938992)
- [Methionine deficiency co-treated with Choline deficiency co-treated with Folic Acid deficiency] results in increased methylation of KLF11 gene (PMID 20938992)
- [Methionine deficiency co-treated with Choline deficiency co-treated with Folic Acid deficiency] results in increased methylation of KLF13 gene (PMID 20938992)
- [Methionine deficiency co-treated with Choline deficiency co-treated with Folic Acid deficiency] results in decreased methylation of KLF15 gene (PMID 20938992)
- [Methionine deficiency co-treated with Choline deficiency co-treated with Folic Acid deficiency] results in decreased methylation of and results in increased expression of KLF4 (PMID 20938992)
- [Methionine deficiency co-treated with Choline deficiency co-treated with Folic Acid deficiency] results in decreased methylation of KLF4 gene (PMID 20938992)
- [Methionine deficiency co-treated with Choline deficiency co-treated with Folic Acid deficiency] results in increased expression of KLF4 mRNA (PMID 20938992)
- [Methionine deficiency co-treated with Choline deficiency co-treated with Folic Acid deficiency] results in increased expression of KLF5 mRNA (PMID 20938992)
- [Methionine deficiency co-treated with Choline deficiency co-treated with Folic Acid deficiency] results in increased expression of KLF6 mRNA (PMID 20938992)
- [Methionine deficiency co-treated with Choline deficiency co-treated with Folic Acid deficiency] results in decreased expression of KLF9 mRNA (PMID 20938992)
- [Methionine deficiency co-treated with Choline deficiency co-treated with Folic Acid deficiency] results in increased expression of KLHDC1 mRNA (PMID 20938992)
- [Methionine deficiency co-treated with Choline deficiency co-treated with Folic Acid deficiency] results in increased methylation of KLHDC3 gene (PMID 20938992)
- [Methionine deficiency co-treated with Choline deficiency co-treated with Folic Acid deficiency] results in decreased expression of KLHDC7A mRNA (PMID 20938992)
- [Methionine deficiency co-treated with Choline deficiency co-treated with Folic Acid deficiency] results in decreased methylation of KLHL12 gene (PMID 20938992)
- [Methionine deficiency co-treated with Choline deficiency co-treated with Folic Acid deficiency] results in decreased methylation of KLHL26 gene (PMID 20938992)
- [Methionine deficiency co-treated with Choline deficiency co-treated with Folic Acid deficiency] results in increased expression of KLK1B27 mRNA (PMID 20938992)
- [Choline deficiency co-treated with Folic Acid deficiency co-treated with Methionine deficiency] results in decreased expression of KLK1B4 mRNA (PMID 29127188)
- [Methionine deficiency co-treated with Choline deficiency co-treated with Folic Acid deficiency] results in increased expression of KLRA17 mRNA (PMID 20938992)
- [Methionine deficiency co-treated with Choline deficiency co-treated with Folic Acid deficiency] results in increased expression of KLRA9 mRNA (PMID 20938992)
- [Methionine deficiency co-treated with Choline deficiency co-treated with Folic Acid deficiency] results in increased expression of KLRD1 mRNA (PMID 20938992)
- [Methionine deficiency co-treated with Choline deficiency co-treated with Folic Acid deficiency] results in increased methylation of KMT2B gene (PMID 20938992)
- [Methionine deficiency co-treated with Choline deficiency co-treated with Folic Acid deficiency] results in increased methylation of KMT2C gene (PMID 20938992)
- [Methionine deficiency co-treated with Choline deficiency co-treated with Folic Acid deficiency] results in decreased methylation of KMT5A gene (PMID 20938992)
- [Methionine deficiency co-treated with Choline deficiency co-treated with Folic Acid deficiency] results in decreased methylation of KNCN gene (PMID 20938992)
- [Methionine deficiency co-treated with Choline deficiency co-treated with Folic Acid deficiency] results in decreased methylation of KNL1 gene (PMID 20938992)
- [Methionine deficiency co-treated with Choline deficiency co-treated with Folic Acid deficiency] results in decreased methylation of KPNA4 gene (PMID 20938992)
- [Methionine deficiency co-treated with Choline deficiency co-treated with Folic Acid deficiency] results in decreased methylation of KPNB1 gene (PMID 20938992)
- [Methionine deficiency co-treated with Choline deficiency co-treated with Folic Acid deficiency] results in increased methylation of KRI1 gene (PMID 20938992)
- [Methionine deficiency co-treated with Choline deficiency co-treated with Folic Acid deficiency] results in decreased methylation of and results in increased expression of KRT19 (PMID 20938992)
- [Methionine deficiency co-treated with Choline deficiency co-treated with Folic Acid deficiency] results in decreased methylation of KRT19 gene (PMID 20938992)
- [Methionine deficiency co-treated with Choline deficiency co-treated with Folic Acid deficiency] results in increased expression of KRT19 mRNA (PMID 20938992)
- [Methionine deficiency co-treated with Choline deficiency co-treated with Folic Acid deficiency] results in increased expression of KRT23 mRNA (PMID 20938992)
- [Methionine deficiency co-treated with Choline deficiency co-treated with Folic Acid deficiency] results in increased expression of KRT25 mRNA (PMID 20938992)
- [Methionine deficiency co-treated with Choline deficiency co-treated with Folic Acid deficiency] results in increased expression of KRT28 mRNA (PMID 20938992)
- [Methionine co-treated with Choline co-treated with Folic Acid co-treated with Betaine co-treated with Vitamin B 12 co-treated with Zinc co-treated with Phenobarbital] results in increased expression of KRT4 mRNA (PMID 33549593)
- [Methionine deficiency co-treated with Choline deficiency co-treated with Folic Acid deficiency] results in increased expression of KRT5 mRNA (PMID 20938992)
- [Methionine deficiency co-treated with Choline deficiency co-treated with Folic Acid deficiency] results in increased expression of KRT8 mRNA (PMID 20938992)
- [Methionine deficiency co-treated with Choline deficiency co-treated with Folic Acid deficiency] results in decreased methylation of KRTCAP2 gene (PMID 20938992)
- [Methionine deficiency co-treated with Choline deficiency co-treated with Folic Acid deficiency] results in decreased expression of L1CAM mRNA (PMID 20938992)
- [Methionine deficiency co-treated with Choline deficiency co-treated with Folic Acid deficiency] results in decreased expression of L3MBTL2 mRNA (PMID 20938992)
- [Methionine deficiency co-treated with Choline deficiency co-treated with Folic Acid deficiency] results in decreased methylation of L3MBTL2 gene (PMID 20938992)
- [Methionine deficiency co-treated with Choline deficiency co-treated with Folic Acid deficiency] results in decreased expression of LACTB mRNA (PMID 20938992)
- [Methionine deficiency co-treated with Choline deficiency co-treated with Folic Acid deficiency] results in decreased methylation of LACTB gene (PMID 20938992)
- [Methionine deficiency co-treated with Choline deficiency co-treated with Folic Acid deficiency] results in increased methylation of LAD1 gene (PMID 20938992)
- [Methionine deficiency co-treated with Choline deficiency co-treated with Folic Acid deficiency] results in increased expression of LAIR1 mRNA (PMID 20938992)
- [Methionine deficiency co-treated with Choline deficiency co-treated with Folic Acid deficiency] results in increased expression of LAMA2 mRNA (PMID 20938992)
- [Methionine deficiency co-treated with Choline deficiency co-treated with Folic Acid deficiency] results in increased expression of LAMA5 mRNA (PMID 20938992)
- [Methionine deficiency co-treated with Choline deficiency co-treated with Folic Acid deficiency] results in decreased methylation of LAMB1 gene (PMID 20938992)
- [Methionine deficiency co-treated with Choline deficiency co-treated with Folic Acid deficiency] results in increased expression of LAMB3 mRNA (PMID 20938992)
- [Methionine deficiency co-treated with Choline deficiency co-treated with Folic Acid deficiency] results in increased expression of LAMC2 mRNA (PMID 20938992)
- [Methionine deficiency co-treated with Choline deficiency co-treated with Folic Acid deficiency] results in decreased methylation of LANCL3 gene (PMID 20938992)
- [Methionine deficiency co-treated with Choline deficiency co-treated with Folic Acid deficiency] results in decreased methylation of LARP4B gene (PMID 20938992)
- [Methionine deficiency co-treated with Choline deficiency co-treated with Folic Acid deficiency] results in increased expression of LAT2 mRNA (PMID 20938992)
- [Methionine deficiency co-treated with Choline deficiency co-treated with Folic Acid deficiency] results in increased methylation of LATS2 gene (PMID 20938992)
- [Methionine deficiency co-treated with Choline deficiency co-treated with Folic Acid deficiency] results in increased expression of LBH mRNA (PMID 20938992)
- [Methionine deficiency co-treated with Choline deficiency co-treated with Folic Acid deficiency] results in decreased methylation of LBX1 gene (PMID 20938992)
- [Choline deficiency co-treated with Methionine deficiency] results in increased expression of LCAT mRNA (PMID 25178843)
- [Dietary Fats co-treated with Choline deficiency] results in increased expression of LCN2 mRNA (PMID 29246445)
- [Methionine deficiency co-treated with Choline deficiency co-treated with Dietary Fats] promotes the reaction [cyanoginosin LR results in increased expression of LCN2 protein] (PMID 34416350)
- [Methionine deficiency co-treated with Choline deficiency co-treated with Dietary Fats] results in increased expression of LCN2 protein (PMID 34416350)
- NLRP3 protein affects the reaction [[Methionine deficiency co-treated with Choline deficiency co-treated with Dietary Fats] promotes the reaction [cyanoginosin LR results in increased expression of LCN2 protein]] (PMID 34416350)
- PANX1 gene mutant form inhibits the reaction [[Dietary Fats co-treated with Choline deficiency] results in increased expression of LCN2 mRNA] (PMID 29246445)
- [Methionine deficiency co-treated with Choline deficiency co-treated with Folic Acid deficiency] results in increased expression of LDAF1 mRNA (PMID 20938992)
- [Methionine deficiency co-treated with Choline deficiency co-treated with Folic Acid deficiency] results in increased expression of LDHB mRNA (PMID 20938992)
- [Methionine deficiency co-treated with Choline deficiency co-treated with Folic Acid deficiency] results in decreased expression of LDLR mRNA (PMID 20938992)
- [Methionine deficiency co-treated with Choline deficiency co-treated with Folic Acid deficiency] results in increased expression of LECT2 mRNA (PMID 20938992)
- [Methionine deficiency co-treated with Choline deficiency co-treated with Folic Acid deficiency] results in decreased methylation of LEF1 gene (PMID 20938992)
- [3,4,5,3',4'-pentachlorobiphenyl co-treated with Methionine deficiency co-treated with Choline deficiency] results in decreased expression of LEP protein (PMID 28973532)
- [Dietary Fats co-treated with Choline deficiency] results in increased expression of LEP protein (PMID 29246445)
- [LEP gene mutant form co-treated with Methionine deficiency co-treated with Choline deficiency] results in decreased expression of SLCO1B2 mRNA (PMID 24384915)
- LEP gene mutant form results in increased susceptibility to [Methionine co-treated with Choline] (PMID 27712037)
- [LEP gene mutant form results in increased susceptibility to [Methionine co-treated with Choline]] which results in decreased abundance of Glucose (PMID 27712037)
- [Methionine deficiency co-treated with Choline deficiency] results in decreased expression of LEP protein (PMID 28973532)
- PANX1 gene mutant form inhibits the reaction [[Dietary Fats co-treated with Choline deficiency] results in increased expression of LEP protein] (PMID 29246445)
- [Choline deficiency co-treated with Folic Acid deficiency co-treated with Methionine deficiency] results in increased expression of LEPR mRNA (PMID 29127188)
- LEPR affects the abundance of Choline (PMID 20567778)
- [Methionine co-treated with Choline co-treated with Folic Acid co-treated with Betaine co-treated with Vitamin B 12 co-treated with Zinc] results in decreased expression of LEPR mRNA (PMID 33549593)
- [Methionine deficiency co-treated with Choline deficiency co-treated with Folic Acid deficiency] results in increased expression of LEPR mRNA (PMID 20938992)
- [Methionine deficiency co-treated with Choline deficiency co-treated with Folic Acid deficiency] results in decreased methylation of LGALS1 gene (PMID 20938992)
- [Methionine deficiency co-treated with Choline deficiency co-treated with Folic Acid deficiency] results in increased expression of LGALS3 mRNA (PMID 20938992)
- [Dietary Fats co-treated with Choline deficiency] results in increased expression of LGALS3BP mRNA (PMID 29246445)
